Organism: Homo sapiens

Regulation collected from pathway and interaction resources:
NRBP1 (Nuclear receptor-binding protein) acts on [this gene product] [HPRD, PhosphoPoint, SPIKE; PMID 16189514]
Signalling regulators without a cited paper, each acts on [this gene product]: PAK5 [PhosphoPoint]
Binding partners, no direction known: AP2B1 [HPRD, SPIKE; PMID 16189514]; BEGAIN [HPRD, SPIKE; PMID 16189514]; CCDC85B [HPRD, SPIKE; PMID 16189514]; EFEMP2 [HPRD, SPIKE; PMID 16189514, 16713569]; GFAP [HPRD, SPIKE; PMID 16189514]; GTPBP3 [HPRD, SPIKE; PMID 16189514, 16713569]; HOOK2 [HPRD, SPIKE; PMID 16189514]; JUP [HPRD, SPIKE; PMID 16189514]; KRT15 [HPRD, SPIKE; PMID 16189514]; MTUS2 [HPRD, SPIKE; PMID 16189514]; PJA1 [HPRD, SPIKE; PMID 16169070]; RAD54B [HPRD, SPIKE; PMID 16189514]; RPL18A [HPRD, SPIKE; PMID 16169070]; SARAF [HPRD, SPIKE; PMID 16169070]; TEX11 [HPRD, SPIKE; PMID 16189514, 16713569]; TRAF2 [HPRD, SPIKE; PMID 16189514, 16713569]; TREX1 [HPRD, SPIKE; PMID 16189514]; TRIM23 [HPRD, SPIKE; PMID 16189514]; TRIM37 [HPRD, SPIKE; PMID 16189514, 16713569]; USHBP1 [HPRD, SPIKE; PMID 16189514, 16713569]; VIM [HPRD, SPIKE; PMID 16189514]

Intercellular roles and location: intracellular

Target: RIBC2
Identifier: Q9H4K1
Protein name: RIB43A-like with coiled-coils protein 2